AMP biosynthesis via de novo pathway in Rhodococcus opacus (strain B4)

Class: Purine metabolism

Sub-pathway: AMP from IMP
Step 1 of 2: Adenylosuccinate synthetase, gene purA (ROP_56210), UniProt C1AWU5, EC 6.3.4.4
  IMP + L-aspartate + GTP = N(6)-(1,2-dicarboxyethyl)-AMP + GDP + phosphate + 2 H(+) [RHEA:15753]
  Cofactors: Mg(2+)
  Location: Cytoplasm
  Evidence for the pathway: by sequence model
